srebf1 (ZFIN:ZDB-GENE-090812-3)
GO-CAM causal activity model. Organism: Danio rerio.

Annotated activities:
- srebf1 acts causally upstream of or within liver development [PMID 26884397]
- srebf1 acts causally upstream of or within type B pancreatic cell development [PMID 26963759]
- srebf1 acts causally upstream of or within pancreas regeneration [PMID 26963759]
- srebf1 acts causally upstream of or within endocrine pancreas development [PMID 26963759]